SULT1E1 (Homo sapiens): relations recorded in Recon X
These relations were computed from reaction records, so a cited paper may support only one of the underlying steps.

SULT1E1 catalyses a step that follows the step catalysed by HSD17B1 [PMID 8185618, 11301044, 11535246, 12943747, 16054388, 18161906 and 3 more]; HSD17B8 [PMID 8185618, 11535246, 12943747]; PAPSS1 [PMID 1588921, 2268288, 6950087, 7678732, 7779757, 8126143 and 18 more]; PAPSS2 [PMID 1588921, 2268288, 6950087, 7678732, 7779757, 8126143 and 18 more]; SLC35B2 [PMID 1588921, 8185618, 11535246, 12716889]; STS [PMID 1588921, 2668275, 6957717, 8185618, 11535246, 16054388].
SULT1E1 catalyses a step that precedes the step catalysed by BPNT1 [PMID 1588921, 2268288, 6950087, 7678732, 7779757, 8126143 and 14 more]; SLCO1A2 [PMID 1588921, 8185618, 9007731, 9334206, 11535246, 12507753]; SLCO1B1 [PMID 1588921, 8185618, 9007731, 9334206, 11535246, 12507753]; SLCO1C1 [PMID 8185618, 9007731, 9334206, 11535246, 12507753]; SLCO2B1 [PMID 1588921, 8185618, 9007731, 9334206, 11535246, 12507753]; SLCO3A1 [PMID 8185618, 9007731, 9334206, 11535246, 12507753]; SLCO4A1 [PMID 8185618, 9007731, 9334206, 11535246, 12507753]; STS [PMID 1588921, 2668275, 6957717, 8185618, 11535246].
SULT1E1 controls consumption of 3'-phosphonato-5'-adenylyl sulfate(4-) [PMID 1588921, 2268288, 6950087, 7678732, 7779757, 8126143 and 13 more]; dehydroepiandrosterone [PMID 1588921, 2268288, 8185618, 11457664, 11535246]; estrone [PMID 7678732, 7779757, 8185618, 11535246].
SULT1E1 controls production of adenosine 3',5'-bismonophosphate(4-) [PMID 1588921, 2268288, 6950087, 7678732, 7779757, 8126143 and 13 more]; dehydroepiandrosterone sulfate(1-) [PMID 1588921, 2268288, 8185618, 11457664, 11535246]; estrone 3-sulfate(1-) [PMID 8185618, 11535246].